cis-3-Chloroacrylic acid (cpd04019) in ModelSEED biochemistry

formula C3H2ClO2, charge -1, mass 105.0; SMILES O=C([O-])/C=C\Cl; InChIKey MHMUCYJKZUZMNJ-UPHRSURJSA-M

KEGG C06615

Formed in:
- H2O + 3-Chloroallyl aldehyde => 3 H+ + cis-3-Chloroacrylic acid (rxn03553, EC 1.2.1.3)
- 3-Oxopropanoate => H2O + cis-3-Chloroacrylic acid (rxn03673, EC 3.8.1.-)
- H2O + cis-3-Chloroallyl aldehyde => 3 H+ + cis-3-Chloroacrylic acid (rxn06890, EC 1.2.1.3)
Consumed in:
- H2O + cis-3-Chloroacrylic acid <=> H+ + Cl- + 3-Oxopropanoate (rxn06907, EC 3.8.1.-)